MNXR159480: Hydroxylation of lovastatin-hydroxyacid form to 6-beta-hydroxy-lovastatin-acid form

Reaction: H(+) (MNXM1) + 7-[2,6-dimethyl-8-(2-methyl-1-oxobutoxy)-1,2,6,7,8,8a-hexahydronaphthalen-1-yl]-3,5-dihydroxyheptanoic acid (MNXM489298) + O2 (MNXM735438) + NADPH (MNXM738702) = NADP(+) (MNXM5) + 6'-exomethylene-lovastatin-acid form (MNXM744469) + 2 H2O (WATER)
Mass and charge balanced.
Compounds:
- H(+) (MNXM1; mnx:PROTON), H, charge 1, SMILES [H+]
- 7-[2,6-dimethyl-8-(2-methyl-1-oxobutoxy)-1,2,6,7,8,8a-hexahydronaphthalen-1-yl]-3,5-dihydroxyheptanoic acid (MNXM489298; chebi:94971), C24H38O6, charge 0, SMILES CCC(C)C(=O)OC1CC(C)C=C2C=CC(C)C(CCC(O)CC(O)CC(=O)O)C21
- O2 (MNXM735438; chebi:15379), O2, charge 0, SMILES O=O
- NADPH (MNXM738702; chebi:57783), C21H26N7O17P3, charge -4, SMILES NC(=O)C1=CN([C@@H]2O[C@H](COP(=O)([O-])OP(=O)([O-])OC[C@H]3O[C@@H](N4C=NC5=C4N=CN=C5N)[C@H](OP(=O)([O-])[O-])[C@@H]3O)[C@@H](O)[C@H]2O)C=CC1
- NADP(+) (MNXM5; chebi:58349), C21H25N7O17P3, charge -3, SMILES NC(=O)C1=CC=C[N+]([C@@H]2O[C@H](COP(=O)([O-])OP(=O)([O-])OC[C@H]3O[C@@H](N4C=NC5=C4N=CN=C5N)[C@H](OP(=O)([O-])[O-])[C@@H]3O)[C@@H](O)[C@H]2O)=C1
- 6'-exomethylene-lovastatin-acid form (MNXM744469; biggM:6melvacid), C24H36O6, charge 0, SMILES C=C1C=C2C=CC(C)C(CCC(O)CC(O)CC(=O)O)C2C(OC(=O)C(C)CC)C1
- H2O (WATER; mnx:WATER), H2O, charge 0, SMILES [H]O[H]

The same reaction in each source database:
- BiGG LVSTACOXD6MEhep (Hydroxylation of lovastatin-hydroxyacid form to 6-beta-hydroxy-lovastatin-acid form): 2 H2O H2O + Nicotinamide adenine dinucleotide phosphate + 6'-exomethylene-lovastatin-acid form = H+ + Nicotinamide adenine dinucleotide phosphate - reduced + O2 O2 + Lovastatin-hydroxyacid form
